GRK4 (G protein-coupled receptor kinase 4)
Homo sapiens, iPTMnet

Substrates (phosphorylation sites) (1):
- BDKRB2 (bradykinin receptor B2): S366 (HPRD); S373 (HPRD); S375 (HPRD); S366 (SIGNOR); S373 (SIGNOR); S375 (SIGNOR); PMID 11517230
